# MFS transporter, SP family, solute carrier family 2 (facilitated glucose transporter), member 10
KEGG ortholog K08147
Symbol: SLC2A10, GLUT10

Diseases:
Arterial tortuosity syndrome (H00919)

Functional classification:
KEGG Orthology (KO) > Brite Hierarchies > Protein families: signaling and cellular processes > Transporters
Transporters > Solute carrier family (SLC) > SLC2: Facilitative GLUT transporter
Transporters > Major facilitator superfamily (MFS) > Sugar transporters > Sugar porter (SP) family

Genes in model organisms:
Homo sapiens (human): SLC2A10
Mus musculus (house mouse): Slc2a10
Rattus norvegicus (rat): Slc2a10
Danio rerio (zebrafish): slc2a10

Cross-references:
GO: 0005351
TC: 2.A.1.1.59

References:
Zhao FQ and Keating AF. Functional properties and genomics of glucose transporters. Curr Genomics 8:113-28 (2007) doi:10.2174/138920207780368187
Wood IS and Trayhurn P. Glucose transporters (GLUT and SGLT): expanded families of sugar transport proteins. Br J Nutr 89:3-9 (2003) doi:10.1079/BJN2002763
